A human disease entry

[Genes]
- LTBP4 (latent transforming growth factor beta binding protein 4)

The disease described above: Cutis laxa with severe pulmonary, gastrointestinal, and urinary abnormalities
KEGG disease H00904
Also called: Urban-Rifkin-Davis syndrome
Category: Congenital malformation

Cutis laxa with severe pulmonary, gastrointestinal, and urinary abnormalities or Urban-Rifkin-Davis syndrome is a disorder affecting pulmonary, gastrointestinal, urinary, musculoskeletal, craniofacial, and dermal development. Respiratory distress with cystic and atelectatic changes in the lungs could be fatal in this disease. Mutations in LTBP4 lead to lack of deposition of LTBP4 into the extracellular matrix and results in increased activity of transforming growth factor-beta.

[Classification]
- Human diseases in ICD-11 classification > 20 Developmental anomalies > Multiple developmental anomalies or syndromes > LD28  Syndromes with connective tissue involvement as a major feature

[Cross-references]
- ICD-11: LD28.2
- MeSH: C567716
- OMIM: 613177

[References]
- Urban Z et al. Mutations in LTBP4 cause a syndrome of impaired pulmonary, gastrointestinal, genitourinary, musculoskeletal, and dermal development. Am J Hum Genet 85:593-605 (2009) doi:10.1016/j.ajhg.2009.09.013
- Sterner-Kock A et al. Disruption of the gene encoding the latent transforming growth factor-beta binding protein 4 (LTBP-4) causes abnormal lung development, cardiomyopathy, and colorectal cancer. Genes Dev 16:2264-73 (2002) doi:10.1101/gad.229102
- Loeys B et al. EFEMP2-Related Cutis Laxa GeneReviews (1993)
